benzyloxycarbonyl-leucyl-glutamyl-histidyl-aspartic acid fluoromethyl ketone
Rattus norvegicus, Comparative Toxicogenomics Database, MeSH C403754

Benzyloxycarbonyl-leucyl-glutamyl-histidyl-aspartic acid fluoromethyl ketone results in decreased activity of protein:
- Casp9 (PMID 15276415)

Interactions in context:
- benzyloxycarbonyl-leucyl-glutamyl-histidyl-aspartic acid fluoromethyl ketone inhibits the reaction [Camptothecin results in increased cleavage of CASP9 protein] (PMID 16263807)
- benzyloxycarbonyl-leucyl-glutamyl-histidyl-aspartic acid fluoromethyl ketone inhibits the reaction [CASP9 protein results in increased susceptibility to Cacodylic Acid] (PMID 15276415)
- benzyloxycarbonyl-leucyl-glutamyl-histidyl-aspartic acid fluoromethyl ketone inhibits the reaction [1-Methyl-4-phenylpyridinium results in increased cleavage of PRKCD protein] (PMID 15033169)

Effects on cell and tissue processes:
- benzyloxycarbonyl-leucyl-glutamyl-histidyl-aspartic acid fluoromethyl ketone inhibits the reaction [Cocaine results in increased apoptotic process], in Fetal Heart, Myocardium, Cells, Cultured (PMID 10604926)
- benzyloxycarbonyl-leucyl-glutamyl-histidyl-aspartic acid fluoromethyl ketone inhibits the reaction [TGFB1 protein results in increased apoptotic process], in Hepatocytes, Cells, Cultured (PMID 14514686)
- benzyloxycarbonyl-leucyl-glutamyl-histidyl-aspartic acid fluoromethyl ketone inhibits the reaction [Vitamin K 3 results in increased apoptotic process], in Cells, Cultured, Hepatocytes (PMID 16310883)
- benzyloxycarbonyl-leucyl-glutamyl-histidyl-aspartic acid fluoromethyl ketone inhibits the reaction [7-ketocholesterol results in increased cell death], in PC12 Cells (PMID 25845326)
- benzyloxycarbonyl-leucyl-glutamyl-histidyl-aspartic acid fluoromethyl ketone analog inhibits the reaction [manganese chloride results in decreased cell population proliferation], in Astrocytes, Cell Line, Tumor (PMID 21704098)
